EC 2.4.1.44, lipopolysaccharide 3-alpha-galactosyltransferase (SABIO-RK enzyme)
Other names: UDP-galactose:lipopolysaccharide 3-alpha-D-galactosyltransferase; UDP-galactose:lipopolysaccharide alpha,3-galactosyltransferase; UDP-galactose:polysaccharide galactosyltransferase; uridine diphosphate galactose:lipopolysaccharide alpha-3-galactosyltransferase; uridine diphosphogalactose-lipopolysaccharide alpha,3-galactosyltransferase
Class: Transferases > Glycosyltransferases > Hexosyltransferases

Reactions measured:
- UDPgalactose + Lipopolysaccharide <-> UDP + 1,3-alpha-D-Galactosyllipopolysaccharide